3-Methylquinoline: biotransformation pathway (enviPath, EAWAG-BBD)

3-Methhylquinoline can be found in groundwater near landfills containing azaarene contaminated wastes, near creosote wood preservation facilities, in aquifers affected by fossil fuel processing activities and in shale oil. This compound is a known carcinogen causing various health effects and environmental damage, thus its environmental fate and biodegradation is important ([http://www.ncbi.nlm.nih.gov/pubmed/8489738|Schach et al., 1993]). Comamonas testosteroni 63, from activated sludge, is known to degrade 3-methylquinoline to 2,5,6-trihydroxy-3-methylpyridine. This compound is degraded further to unknown products ([http://www.ncbi.nlm.nih.gov/pubmed/8489738|Schach et al., 1993]). Quinoline, the unsubstituted derivative of 3-methylquinoline, is degraded by Rhodococcus strain B1 in a similar manner to form 5-hydroxy-6-(3-carboxyoxopropenyl)-1H-2-pyridone, which is further degraded to unknown metabolites ([http://www.ncbi.nlm.nih.gov/pubmed/2514722|Schwarz et al., 1989]).